Reaction catalysed:
- 2 (2E,6E)-farnesyl diphosphate = 15-cis-4,4'-diapophytoene + 2 diphosphate
Rhea reactions: 2 (2E,6E)-farnesyl diphosphate = 15-cis-4,4'-diapophytoene + 2 diphosphate (RHEA:31547)
Cofactors recorded on its proteins: Mg(2+) (11)
Pathways recorded on its proteins:
- Carotenoid biosynthesis; staphyloxanthin biosynthesis; staphyloxanthin from farnesyl diphosphate (11)

Swiss-Prot proteins (11 in 11 organisms):
- Staphylococcus aureus: crtM (A9JQL9)
- Staphylococcus aureus (strain COL): crtM (Q5HCY8)
- Staphylococcus aureus (strain MSSA476): crtM (Q6G6B2)
- Staphylococcus aureus (strain MW2): crtM (Q8NUQ5)
- Staphylococcus aureus (strain Mu50 / ATCC 700699): crtM (Q99R75)
- Staphylococcus aureus (strain N315): crtM (Q7A3E1)
- Staphylococcus aureus (strain NCTC 8325 / PS 47): crtM (Q2FV59)
- Staphylococcus aureus (strain Newman): crtM (O07854)
- Staphylococcus aureus (strain USA300): crtM (Q2FDU5)
- Staphylococcus aureus (strain bovine RF122 / ET3-1): crtM (Q2YWE7)
- Staphylococcus haemolyticus (strain JCSC1435): crtM (Q4L976)

This is EC 2.5.1.96, 4,4'-diapophytoene synthase.
Other names: C30 carotene synthase; DAP synthase; dehydrosqualene synthase
Class: Transferases (EC 2.-.-.-) > Transferring alkyl or aryl groups, other than methyl groups (EC 2.5.-.-) > Transferring alkyl or aryl groups, other than methyl groups (EC 2.5.1.-)
Comments:
- Typical of Staphylococcus aureus and some other bacteria such as Heliobacillus sp.
